Subunit: RPS29
Organism: Homo sapiens

Complexes listed under this subunit:
1. HT_DM_Cluster172: FNTA, FNTB, RPS29, CHURC1 [Compleat; PMID 22036573]